Curated chemical-gene interactions, Comparative Toxicogenomics Database
Organism: Carassius auratus

The compound results in increased expression of mRNA:
- IFNG, IL1B, TNFB (PMID 24284786)

Effects on cell and tissue processes:
- the compound results in increased activation of innate immune response, in Kidney (PMID 24284786)
- the compound results in increased activation of innate immune response, in Spleen (PMID 24284786)
- the compound results in increased regulation of cytokine production involved in inflammatory response, in Kidney (PMID 24284786)

Compound: Industrial Waste (MeSH D007220)
